MCM2 (minichromosome maintenance complex component 2)
Homo sapiens, OmniPath curated transcription factor targets

Targets, with the resources that list them (1):
- SNF8 (SNF8 subunit of ESCRT-II): TRRUST; PMID 19819239
